3 reactions in ModelSEED biochemistry, ordered through shared intermediates.

1. rxn01827 | 4-Hydroxyphenylpyruvate:oxygen oxidoreductase (hydroxylating,decarboxylating) | O2 + p-hydroxyphenylpyruvate => CO2 + Homogentisate | EC 1.13.11.27
2. rxn14085 | all-trans-nonaprenyl-diphosphate:homogentisate nonaprenyltransferase (decarboxylating) | H+ + Homogentisate + Solanesyl diphosphate => CO2 + PPi + 2-Methyl-6-solanyl-1,4-benzoquinol | EC 2.5.1.-, 2.5.1.117
3. rxn23805 | RXN-2762.c | S-Adenosyl-L-methionine + 2-Methyl-6-solanyl-1,4-benzoquinol <=> S-Adenosyl-homocysteine + H+ + Plastoquinol-9 | EC 2.1.1.-

Name of this MetaCyc pathway: plastoquinol-9 biosynthesis I
Classes: Plastoquinol Biosynthesis; Quinol and Quinone Biosynthesis; Cofactor, Prosthetic Group, Electron Carrier, and Vitamin Biosynthesis
Contained in: superpathway of plastoquinol biosynthesis